Ku heterodimer (Ku-70-ku-80) (Ku heterodimer (Ku-70-ku-80) XRCC6-XRCC5)
Signalling relations curated in SPIKE. Organism: Homo sapiens.
Involved in NHEJ Regulation of DNA repair throughout the cell cycle. Branzei D, Foiani M. Nat Rev Mol Cell Biol.

Complex with members: XRCC5, XRCC6
Upstream: DSB activates (+) Ku heterodimer (Ku-70-ku-80) by physical interaction, acting on XRCC5 [Karlsson 2007, PMID 17963495]
Downstream: Ku heterodimer (Ku-70-ku-80) activates (+) PRKDC by physical interaction [Karlsson 2007, PMID 17963495]
Downstream: Ku heterodimer (Ku-70-ku-80) activates (+) NHEJ secondary complex by transcription regulation, acting on NHEJ1 [Mari 2006, PMID 17124166]
Downstream: Ku heterodimer (Ku-70-ku-80) inhibits (-) DDB1-2-CUL4A, acting on DDB1 [Takedachi 2010, PMID 20368362]
Downstream: Ku heterodimer (Ku-70-ku-80) activates (+) WRN by physical interaction [Yang 2003, PMID 12919958] [Karmakar 2002, PMID 12177300]
Downstream: Ku heterodimer (Ku-70-ku-80) activates (+) Lig_IV - XRCC4 by physical interaction, acting on LIG4 [Mari 2006, PMID 17124166]
Downstream: Ku heterodimer (Ku-70-ku-80) activates (+) XRCC4 by physical interaction [Mari 2006, PMID 17124166]
Interacts with: PTTG1 (IP) [PMID 11238996]; POLM [PMID 12077346]; NONO (CHIP) [PMID 20421735]; B-NHEJ [PMID 17351632]; NHEJ [PMID 17351632]